SynGO synapse annotation of Cacng2
Organism: Mus musculus
Type: Gene Ontology causal activity model
Rationale: In cerebellar Golgi cells, TARP γ-3 is "functionally redundant" with TARP γ-2. Together, they control the composition, abundance, and EPSC decay kinetics of synaptic AMPARs. Fig. 1, Table 1: "γ-2,3-/- mice fail to thrive" The majority of them die by P14, they are smaller and displayed more severe ataxia compared to γ-2 KO, "That the loss of γ-3 exaggerates the γ-2 behavioral phenotype suggests that these two TARPs may serve redundant functions." Fig. 3: "Cerebellar AMPA receptor protein expression in γ-2 and γ-3 knock-outs." GluR2/3 levels were unaffected in γ-3 KO, were reduced by 30% in γ-2 KO, and by 70% in γ-2/3 KO mice. "This synergistic reduction in GluA2/3 levels in the γ-2,3 mice implies a functional redundancy for these two closely related TARPs." AMPAR expression and function was unaffected in the forebrain and hippocampus of γ-2, γ-3, or γ-2/3 KO mice (Fig. 2). Fig. 4: "A single TARP family member is sufficient to preserve synaptic AMPA receptors." Golgi cell synaptic AMPAR-mediated transmission was quantified by stimulating parallel fibers. "Double KO mice had a nearly 90% reduction of AMPA/NMDA, whereas no change was seen in either single knock-out (Fig. 4A)." There was no change in the PPR, consistent with the loss of postsynaptic receptors (Fig. 4B). Analysis of Golgi cell mEPSC found no change in single KO mice, but a 90% decrease in mEPSC frequency and significant reduction in amplitude in DKO mice (Fig. 4C,D), suggesting "an equal loss of AMPARs from all synapses." Fig. 5: "Loss of TARPs affects AMPA receptor subunit composition." Native AMPAR require GluA2 to generate a linear I-V relationship, which was observed in WT and single KO mice. In double KO mice, I-V relationships of synaptic AMPAR-mediated currents were inwardly rectifying (Fig. 5B), indicating these synapses "contain a mixed population of GluA2-containing and GluA2-lacking AMPAR.". Experimental description: From "Materials and Methods" Knock-out mice...Stargazer mice (γ-2-/- mice) have been described previously (Letts et al., 1998). TARP γ-3-/- mice were generated by standard knock-out technology. Southern blot analysis was used to verify proper targeting. Genomic mouse tail DNA was digested with XbaI and blotted with a P32-labeled γ-3 probe that was located 5' to exon2... Immunoblotting. Brain regions from mice [postnatal day 25 (P25)-P45] were homogenized ... Electrophysiology. For Golgi cell recordings, parasagittal cerebellar slices (200 μm) from juvenile mice (2-3 weeks old) and young mice (P9 -P10) mice were cut in cold...

Annotated activities:
1. activity of Cacng2 [PMID 18753375]
   part of: neurotransmitter receptor localization to postsynaptic specialization membrane (occurs in glutamatergic synapse (part of cerebellum)) [PMID 18753375]

Gene products: Cacng2